Ortholog: GIGANTEA
KEGG ortholog K12124
Symbol: GI

Pathways
Circadian rhythm - plant (map04712)

Genes in model organisms
Arabidopsis thaliana (thale cress): GI
Oryza sativa japonica (Japanese rice): GI

References
Fowler S et al. GIGANTEA: a circadian clock-controlled gene that regulates photoperiodic flowering in Arabidopsis and encodes a protein with several possible membrane-spanning domains. EMBO J 18:4679-88 (1999) doi:10.1093/emboj/18.17.4679
Huq E et al. GIGANTEA is a nuclear protein involved in phytochrome signaling in Arabidopsis. Proc Natl Acad Sci U S A 97:9789-94 (2000) doi:10.1073/pnas.170283997
